# Normal mammary epithelial cells
Organism: Homo sapiens
Source: Exocarta, tissue

Members (4):
CD63, CD81, CD9, SDCBP